Caption: Generalized pathway diagram of sucrose metabolism in the sugarcane sink. Sucrose accumulation during maturation in the culm is characterized by a decrease in two substrate cycles, namely triose phosphate hexose phosphate- and sucrose cycling. The common intermediate in these two cycles, the hexose phosphate pool (fructose-6-P, glucose-6-P, glucose-1-P and UDP-glucose) also serves as substrate for, among others, sucrose synthesis. PFP may contribute to the status of the hexose phosphate pool in sink tissue by regulating the carbon flux between sucrose accumulation and respiration. Due to negligible FBPase activity reported in sugarcane internodes, it also appears that only PFP can regulate gluconeogenic carbon flux in sugarcane sink metabolism (adapted from Krook et al. )
Paper: Downregulation of pyrophosphate: d-fructose-6-phosphate 1-phosphotransferase activity in sugarcane culms enhances sucrose accumulation due to elevated hexose-phosphate levels. Margaretha J. van der Merwe, et al. Planta. 2010 Feb;231(3):595-608. PMC2806535, F1
Pathway figure: Generalized pathway diagram of sucrose metabolism in the sugarcane sink
